A biosynthetic gene cluster
Organism: Xenorhabdus beddingii (NCBI taxon 40578)
Biosynthetic class: NRPS, Type I
Locus: MUBK01000010.1, positions 39733-57269
Annotation: completeness unknown, quality questionable.

Genes, in cluster order
Xbed_01547 (OTA20322.1; 139 aa, + strand): hypothetical protein
Xbed_01548 (OTA20323.1; 229 aa, + strand): helix-turn-helix transcriptional regulator
Xbed_01549 (OTA20324.1; 426 aa, + strand): cytosine permease
Xbed_01550 (OTA20325.1; 3841 aa, + strand): peptide synthase. predicted role: biosynthetic; domain order Condensation_LCL - AMP-binding - PCP - Epimerization - Condensation_DCL - AMP-binding - PCP - Condensation_LCL - AMP-binding - PCP - Thioesterase
Xbed_01551 (OTA20326.1; 516 aa, + strand): tryptophan halogenase. predicted role: biosynthetic, additional; domains Trp_halogenase, DAO
Xbed_01552 (OTA20327.1; 258 aa, - strand): short chain dehydrogenase/reductase family oxidoreductase. predicted role: biosynthetic, additional; domain order PKS_KR

Assembly line
Modules named Unk have no recorded position, so they may be out of order or listed twice.
Module Unk01 on Xbed_01550 (NRPS type1): adenylation selecting leucine [Structure-based inference [PMID 28993611]]
Module Unk02 on Xbed_01550 (NRPS type1): adenylation selecting leucine [Structure-based inference [PMID 28993611]]
Module Unk03 on Xbed_01550 (NRPS type1): adenylation selecting leucine, valine, alanine [Structure-based inference [PMID 28993611]]

References: PMID 28993611

This cluster makes xefoampeptides A-G (MIBiG BGC0001824).

Compounds
xefoampeptides A-G